A compound

## Properties
  Formula: C20H20N2O3
  Exact mass: 336.1474
  Mol weight: 336.38

## Reactions
  beta-Cyclopiazonate + Acceptor <=> this compound + Reduced acceptor (R04080, EC 1.21.99.1)

## Classification
  Lipids > PK  Polyketides > PK14 Non-ribosomal peptide/polyketide hybrids
  Natural toxins > Fungal toxins > Mycotoxins > Others

The compound described above: Cyclopiazonic acid
KEGG compound C03032
Also called: alpha-Cyclopiazonate; alpha-Cyclopiazonic acid; CPA

## Cross-references
  CAS: 18172-33-3
  PubChem: 5937
  NIKKAJI: J9.278I
